MNXR120299: reaction in the MetaNetX namespace

Reaction: 2 S-adenosyl-L-homocysteine + diphosphate + 8 CO2 + Dieckmann product + 8 NADP(+) + 8 CoA + AMP + 6 H2O = 8 malonyl-CoA + 2 S-adenosyl-L-methionine + 13 H(+) + ATP + L-serine + 8 NADPH
Mass and charge balanced.
Compounds:
- S-adenosyl-L-homocysteine (MNXM1102167; chebi:57856), C14H20N6O5S, charge 0, SMILES NC1=NC=NC2=C1N=CN2[C@@H]1O[C@H](CSCC[C@H]([NH3+])C(=O)[O-])[C@@H](O)[C@H]1O
- diphosphate (MNXM11; chebi:33019), HO7P2, charge -3, SMILES [H]OP(=O)([O-])OP(=O)([O-])[O-]
- CO2 (MNXM13; chebi:16526), CO2, charge 0, SMILES O=C=O
- Dieckmann product (MNXM1559501; metacycM:CPD-24550), C21H29NO4, charge 0, SMILES C/C=C/C=C/C=C/C[C@H](C)CC/C=C(\C)C(=O)C1=C(O)[C@H](CO)NC1=O
- NADP(+) (MNXM5; chebi:58349), C21H25N7O17P3, charge -3, SMILES NC(=O)C1=CC=C[N+]([C@@H]2O[C@H](COP(=O)([O-])OP(=O)([O-])OC[C@H]3O[C@@H](N4C=NC5=C4N=CN=C5N)[C@H](OP(=O)([O-])[O-])[C@@H]3O)[C@@H](O)[C@H]2O)=C1
- CoA (MNXM727276; chebi:57287), C21H32N7O16P3S, charge -4, SMILES CC(C)(COP(=O)([O-])OP(=O)([O-])OC[C@H]1O[C@@H](N2C=NC3=C2N=CN=C3N)[C@H](O)[C@@H]1OP(=O)([O-])[O-])[C@@H](O)C(=O)NCCC(=O)NCCS
- AMP (MNXM728294; chebi:456215), C10H12N5O7P, charge -2, SMILES NC1=NC=NC2=C1N=CN2[C@@H]1O[C@H](COP(=O)([O-])[O-])[C@@H](O)[C@H]1O
- H2O (WATER; mnx:WATER), H2O, charge 0, SMILES [H]O[H]
- malonyl-CoA (MNXM1106093; chebi:57384), C24H33N7O19P3S, charge -5, SMILES CC(C)(COP(=O)([O-])OP(=O)([O-])OC[C@H]1O[C@@H](N2C=NC3=C2N=CN=C3N)[C@H](O)[C@@H]1OP(=O)([O-])[O-])[C@@H](O)C(=O)NCCC(=O)NCCSC(=O)CC(=O)[O-]
- S-adenosyl-L-methionine (MNXM1363767; chebi:59789), C15H23N6O5S, charge 1, SMILES C[S+](CC[C@H]([NH3+])C(=O)[O-])C[C@H]1O[C@@H](N2C=NC3=C2N=CN=C3N)[C@H](O)[C@@H]1O
- H(+) (MNXM1; mnx:PROTON), H, charge 1, SMILES [H+]
- ATP (MNXM3; chebi:30616), C10H12N5O13P3, charge -4, SMILES NC1=NC=NC2=C1N=CN2[C@@H]1O[C@H](COP(=O)([O-])OP(=O)([O-])OP(=O)([O-])[O-])[C@@H](O)[C@H]1O
- L-serine (MNXM737787; chebi:33384), C3H7NO3, charge 0, SMILES [NH3+][C@@H](CO)C(=O)[O-]
- NADPH (MNXM738702; chebi:57783), C21H26N7O17P3, charge -4, SMILES NC(=O)C1=CN([C@@H]2O[C@H](COP(=O)([O-])OP(=O)([O-])OC[C@H]3O[C@@H](N4C=NC5=C4N=CN=C5N)[C@H](OP(=O)([O-])[O-])[C@@H]3O)[C@@H](O)[C@H]2O)C=CC1
EC numbers: 2.3.1

The same reaction in each source database:
- MetaCyc RXN-16692: L-serine + 8 malonyl-CoA + 2 S-adenosyl-L-methionine + ATP + 8 NADPH + 13 H+ => Dieckmann product + 8 coenzyme A + 8 CO2 + 2 S-adenosyl-L-homocysteine + AMP + diphosphate + 6 H2O + 8 NADP+
